Organism: Homo sapiens
Source: CPAD, cancer

Members (8):
- CHKA, DNMT3A, EZH2, HMOX1, IGF1, NR3C1, RPS3, TIFA

Category: Acute myeloid leukemia (AML)